Ngf (MGI:MGI:97321)
GO-CAM causal activity model. Organism: Mus musculus.

Annotated activities:
- Ngf acts causally upstream of or within neuron projection development [PMID 27655914]
- Ngf acts causally upstream of or within cellular response to acid chemical [PMID 25542970]
- Ngf acts causally upstream of or within positive regulation of axon extension [PMID 18052984, PMID 8861722]
- Ngf acts causally upstream of or within regulation of release of sequestered calcium ion into cytosol [PMID 24265601]
- Ngf acts causally upstream of or within positive regulation of gene expression [PMID 24733831]
- Ngf acts causally upstream of or within neuron apoptotic process [PMID 14623868]
- Ngf acts causally upstream of or within negative regulation of neuron apoptotic process [PMID 24270184]
- Ngf acts causally upstream of or within peripheral nervous system development [PMID 14736860]
- Ngf acts causally upstream of or within regulation of neuron differentiation [PMID 16516892]
- Ngf acts causally upstream of or within positive regulation of neuron maturation [PMID 23015435]
- Ngf acts causally upstream of or within negative regulation of neuron apoptotic process (occurs in superior cervical ganglion) [PMID 11731452]
- Ngf acts causally upstream of or within positive regulation of neurotrophin TRK receptor signaling pathway [PMID 19029245]
- Ngf acts causally upstream of or within nerve growth factor signaling pathway [PMID 7854358]
- Ngf acts causally upstream of or within sensory perception of pain [PMID 8137419]
- Ngf acts causally upstream of or within positive regulation of protein phosphorylation [PMID 27655914]
- Ngf acts causally upstream of or within positive regulation of protein ubiquitination [PMID 24760869]
- Ngf acts causally upstream of or within positive regulation of transcription by RNA polymerase II [PMID 19029245]
- Ngf acts causally upstream of or within positive regulation of protein autophosphorylation [PMID 19029245]
- Ngf acts causally upstream of or within regulation of neurotransmitter secretion [PMID 16298082]
- Ngf acts causally upstream of or within neuron projection morphogenesis [PMID 17724343]
- Ngf acts causally upstream of or within extrinsic apoptotic signaling pathway in absence of ligand [PMID 14623868]
- Ngf acts causally upstream of or within positive regulation of collateral sprouting [PMID 18052984]
- Ngf acts causally upstream of or within positive regulation of neuron projection development [PMID 23015435]
- Ngf has transmembrane receptor protein tyrosine kinase activator activity [PMID 27655914]